MNXR149924: 6-deoxoteasterone:brassinosteroid C3-oxidoreductase

Reaction: 3-Dehydro-6-deoxoteasterone (MNXM732214) = 6-Deoxoteasterone (MNXM735213)
Not balanced or not checked.
Compounds:
- 3-Dehydro-6-deoxoteasterone (MNXM732214; keggC:C15800), C28H48O3, charge 0, SMILES CC(C)[C@H](C)[C@@H](O)[C@H](O)[C@@H](C)[C@H]1CCC2[C@@H]3CC[C@H]4CC(=O)CC[C@]4(C)[C@H]3CC[C@@]21C
- 6-Deoxoteasterone (MNXM735213; keggC:C15799), C28H50O3, charge 0, SMILES CC(C)[C@H](C)[C@@H](O)[C@H](O)[C@@H](C)[C@H]1CCC2[C@@H]3CC[C@H]4C[C@@H](O)CC[C@]4(C)[C@H]3CC[C@@]21C
EC numbers: 1.14.-.-

The same reaction in each source database:
- KEGG R07449 (6-deoxoteasterone:brassinosteroid C3-oxidoreductase): 6-Deoxoteasterone <=> 3-Dehydro-6-deoxoteasterone
